H2A-H2B
Signalling relations curated in SPIKE. Organism: Homo sapiens.
The H2A/H2B heterodimer is a component of the nucleosome coreparticle, the fundamental repeating unit of chromatin in all eukaryotic cells.

Journal of Molecular Biology 345:827-836 

- Complex with members: H2A, H2B
- Upstream: NAP1L1 activates (+) H2A-H2B by physical interaction, acting on H2BC11 [Okuwaki 2010, PMID 20002496]
- Upstream: NAP1L1 inhibits (-) H2A-H2B by physical interaction, acting on H2BC11 [Okuwaki 2010, PMID 20002496]
- Interacts with: NAP1L1 (IP) [PMID 20002496]